# DNA-directed RNA polymerase subunit K
KEGG ortholog K03055
Symbol: rpoK
EC: 2.7.7.6

[Pathways]
  RNA polymerase (map03020)

[Functional classification]
  KEGG Orthology (KO) > Brite Hierarchies > Protein families: genetic information processing > Transcription machinery
  Enzymes > 2. Transferases > 2.7  Transferring phosphorus-containing groups > 2.7.7  Nucleotidyltransferases > 2.7.7.6  DNA-directed RNA polymerase
  Transcription machinery > Prokaryotic type > Archaeal type > RNA polymerase > Core subunits
  RNA polymerases [br01611.html] > RNA polymerases in prokaryotes and eukaryotes

[Cross-references]
  COG: COG1758
  GO: 0003899

[References]
  Hirata A and Murakami KS. Archaeal RNA polymerase. Curr Opin Struct Biol 19:724-31 (2009) doi:10.1016/j.sbi.2009.10.006
  Korkhin Y et al. Evolution of complex RNA polymerases: the complete archaeal RNA polymerase structure. PLoS Biol 7:e1000102 (2009) doi:10.1371/journal.pbio.1000102
